MNXR167244: reaction in the MetaNetX namespace

Reaction: malonyl-CoA + (14Z,17Z,20Z,23Z,26Z,29Z)-dotriacontahexaenoyl-CoA + H(+) = CO2 + 3-oxo-(16Z,19Z,22Z,25Z,28Z,31Z)-tetratriacontahexaenoyl-CoA + CoA
Mass and charge balanced.

The same reaction in each source database:
- Rhea 36983: (14Z,17Z,20Z,23Z,26Z,29Z)-dotriacontahexaenoyl-CoA + malonyl-CoA + H(+) = 3-oxo-(16Z,19Z,22Z,25Z,28Z,31Z)-tetratriacontahexaenoyl-CoA + CO2 + CoA
